GntR1 regulon
Lactococcus lactis subsp. lactis Il1403, RegPrecise 3

Biological process: Gluconate utilization
Effector: Gluconate
Regulator family: RpiR
Regulator locus tag: L54944
Regulog: GntR1 - Streptococcaceae
Regulator type: Transcription factor
Size: 5 genes in 3 operons
Method: comparative genomics reconstruction; positions are relative to the first gene's start codon

Regulated operons:
Operon gntR1-ywhA
  Site: TTTGTAAAATATTTTCTGA at -287 (score 5.6)
  gntR1 (L54944): Gluconate utilization transcriptional regulator GntR, RpiR family
  ywhA (L55836): hypothetical protein
Operon gntZ2
  Site: CATGTAAAATATTTACATA at -97 (score 5.9)
  gntZ2 (L0046): 6-phosphogluconate dehydrogenase, decarboxylating (EC 1.1.1.44)
Operon gntZ1-gntK
  Site: TCAGAAAATATTTTACAAA at -92 (score 5.6)
  gntZ1 (L53699): 6-phosphogluconate dehydrogenase, decarboxylating (EC 1.1.1.44)
  gntK (L52019): Gluconokinase (EC 2.7.1.12)
